Reactions and enzymes of one metabolic pathway
1. 3-Maleylpyruvate = 3-fumarylpyruvate
   enzyme: maleylacetoacetate isomerase (EC 5.2.1.2) [Homo sapiens GSTZ1; Mus musculus Gstz1]; maleylpyruvate isomerase (EC 5.2.1.4)
   note: natural substrates
   ids: KEGG R03868; MetaCyc MALEYLPYRUVATE-ISOMERASE-RXN; BRENDA BR213
2. 5-nitroanthranilate + H2O = 5-nitrosalicylate + NH3
   enzyme: 5-nitroanthranilic acid aminohydrolase (EC 3.5.99.8)
   note: natural substrates
   ids: MetaCyc RXN-11730; BRENDA BR49331
3. 3-fumarylpyruvate + H2O = fumarate + pyruvate
   enzyme:  (EC 3.7.1); 3-fumarylpyruvate hydrolase (EC 3.7.1.20); acylpyruvate hydrolase (EC 3.7.1.5) [Homo sapiens FAHD1; Mus musculus Fahd1]; oxaloacetate decarboxylase (EC 4.1.1.112) [Homo sapiens FAHD1; Mus musculus Fahd1; Saccharomyces cerevisiae S288C YER010C; Escherichia coli K-12 eda; Arabidopsis thaliana At3g02770, At5g16450, At5g56260; Bacillus subtilis subsp. subtilis str. 168 yisK]
   note: natural substrates
   ids: KEGG R01085; MetaCyc RXN-10445,RXN-13372; BRENDA BR50325
4. 5-nitrosalicylate + O2 = 4-nitro-6-oxohepta-2,4-dienedioate
   enzyme: no enzyme assigned; 5-nitrosalicylate dioxygenase (EC 1.13.11.64)
   note: natural substrates
   ids: MetaCyc RXN-14253; BRENDA BR50157
5. 4-nitro-6-oxohepta-2,4-dienedioate = 2-oxo-3-(5-oxofuran-2-ylidene)propanoate + nitrite
   enzyme: no enzyme assigned; 5-nitrosalicylate dioxygenase (EC 1.13.11.64)
   note: natural substrates
   ids: MetaCyc RXN-14254; BRENDA BR50158
6. 2-oxo-3-(5-oxofuran-2-ylidene)propanoate + H2O = maleylpyruvate
   enzyme: 2-oxo-3-(5-oxofuran-2-ylidene)propanoate lactonase (EC 3.1.1.91)
   note: natural substrates
   ids: MetaCyc RXN-13371; BRENDA BR50196,BS419923
Gene names in square brackets are Swiss-Prot proteins with that EC number.

Pathway: 5-nitroanthranilate degradation (MetaCyc pathway; reactions matched in BKMS-react)